Pathway: glycerol degradation via glycerol kinase pathway
Organism: Limosilactobacillus reuteri subsp. reuteri (strain JCM 1112) (Lactobacillus reuteri)

Class: Polyol metabolism

Sub-pathway: sn-glycerol 3-phosphate from glycerol
Step 1 of 1: Glycerol kinase, gene glpK (LAR_1012), UniProt B2G7U6, EC 2.7.1.30
  glycerol + ATP = sn-glycerol 3-phosphate + ADP + H(+) [RHEA:21644]
  Regulation: Activated by phosphorylation and inhibited by fructose 1,6-bisphosphate (FBP).
  Function: Key enzyme in the regulation of glycerol uptake and metabolism. Catalyzes the phosphorylation of glycerol to yield sn-glycerol 3-phosphate.
  Evidence for the pathway: by sequence model
